Caption: Overview of main route to ascorbate through l-galactose in plants highlighting various features and known regulatory points of control for the various enzymatic steps. Alternative pathways are included but not detailed. See text for enzyme abbreviations (isoforms not listed e.g., VTC2/VTC5 etc.); red text denotes Galacturonate pathway enzyme; green text denotes l-galactose pathway enzymes; and dark yellow text denotes recycling pathway enzymes. Triplet arrows denote two or more steps of conversion. Hollow arrows denote substrates shunted to other processes/states (e.g., polymerization). Footnotes: ɫ: collective noun for these three oxidative states is ‘ascorbate’, also expressed as ‘total ascorbate’ in empirical measurements; Z: oxidation can be by direct chemical interaction or enzyme mediated (e.g., by ascorbate oxidases/peroxidases etc.); d: different action between tissue types e.g., leaves versus fruit. g: also activates MIOX4 (involved in myo-inositol synthesis) transcription (not detailed). i: binds to CSN5B to inhibit CSN5B binding to GMP.
Paper: Elevating Ascorbate in Arabidopsis Stimulates the Production of Abscisic Acid, Phaseic Acid, and to a Lesser Extent Auxin (IAA) and Jasmonates, Resulting in Increased Expression of DHAR1 and Multiple Transcription Factors Associated with Abiotic Stress Tolerance. Sean M. Bulley, et al. Int J Mol Sci. 2021 Jul;22(13):6743. PMC8269344, F1
Pathway figure: Main route to ascorbate through l-galactose in plants
